EED: innate immunity interactions
Curated in InnateDB. Organism: Homo sapiens.

- EEB physically associates with ACTG1 (physical association). anti bait coimmunoprecipitation, epithelial cell, prostate gland, PMID 24457600
- EEB physically associates with ADAR (physical association). anti bait coimmunoprecipitation, epithelial cell, prostate gland, PMID 24457600
- EEB physically associates with ADNP (physical association). anti bait coimmunoprecipitation, epithelial cell, prostate gland, PMID 24457600
- EEB physically associates with ARGLU1 (physical association). anti bait coimmunoprecipitation, epithelial cell, prostate gland, PMID 24457600
- EEB physically associates with CFL1 (physical association). anti bait coimmunoprecipitation, epithelial cell, prostate gland, PMID 24457600
- EEB physically associates with CHD4 (physical association). anti bait coimmunoprecipitation, epithelial cell, prostate gland, PMID 24457600
- EEB physically associates with CPSF1 (physical association). anti bait coimmunoprecipitation, epithelial cell, prostate gland, PMID 24457600
- EEB physically associates with DAD1 (physical association). anti bait coimmunoprecipitation, epithelial cell, prostate gland, PMID 24457600
- EEB physically associates with DDX17 (physical association). anti bait coimmunoprecipitation, epithelial cell, prostate gland, PMID 24457600
- EEB physically associates with DDX21 (physical association). anti bait coimmunoprecipitation, epithelial cell, prostate gland, PMID 24457600
- EEB physically associates with DDX39A (physical association). anti bait coimmunoprecipitation, epithelial cell, prostate gland, PMID 24457600
- EEB physically associates with DDX39B (physical association). anti bait coimmunoprecipitation, epithelial cell, prostate gland, PMID 24457600
- EEB physically associates with DDX3X (physical association). anti bait coimmunoprecipitation, epithelial cell, prostate gland, PMID 24457600
- EEB physically associates with DDX5 (physical association). anti bait coimmunoprecipitation, epithelial cell, prostate gland, PMID 24457600
- EEB physically associates with DHX15 (physical association). anti bait coimmunoprecipitation, epithelial cell, prostate gland, PMID 24457600
- EEB physically associates with DHX9 (physical association). anti bait coimmunoprecipitation, epithelial cell, prostate gland, PMID 24457600
- EEB physically associates with DSP (physical association). anti bait coimmunoprecipitation, epithelial cell, prostate gland, PMID 24457600
- EEB physically associates with EEF1G (physical association). anti bait coimmunoprecipitation, epithelial cell, prostate gland, PMID 24457600
- EEB physically associates with EFTUD2 (physical association). anti bait coimmunoprecipitation, epithelial cell, prostate gland, PMID 24457600
- EEB physically associates with EIF4A3 (physical association). anti bait coimmunoprecipitation, epithelial cell, prostate gland, PMID 24457600
- EEB physically associates with ELAVL1 (physical association). anti bait coimmunoprecipitation, epithelial cell, prostate gland, PMID 24457600
- EEB physically associates with ERH (physical association). anti bait coimmunoprecipitation, epithelial cell, prostate gland, PMID 24457600
- EEB physically associates with FBL (physical association). anti bait coimmunoprecipitation, epithelial cell, prostate gland, PMID 24457600
- EEB physically associates with FLOT1 (physical association). anti bait coimmunoprecipitation, epithelial cell, prostate gland, PMID 24457600
- EEB physically associates with FLOT2 (physical association). anti bait coimmunoprecipitation, epithelial cell, prostate gland, PMID 24457600
- EEB physically associates with GTF2I (physical association). anti bait coimmunoprecipitation, epithelial cell, prostate gland, PMID 24457600
- EEB physically associates with H2AFY (physical association). anti bait coimmunoprecipitation, epithelial cell, prostate gland, PMID 24457600
- EEB physically associates with HCFC1 (physical association). anti bait coimmunoprecipitation, epithelial cell, prostate gland, PMID 24457600
- EEB physically associates with HEATR1 (physical association). anti bait coimmunoprecipitation, epithelial cell, prostate gland, PMID 24457600
- EEB physically associates with HIST1H1C (physical association). anti bait coimmunoprecipitation, epithelial cell, prostate gland, PMID 24457600
- EEB physically associates with HNRNPA0 (physical association). anti bait coimmunoprecipitation, epithelial cell, prostate gland, PMID 24457600
- EEB physically associates with HNRNPA1 (physical association). anti bait coimmunoprecipitation, epithelial cell, prostate gland, PMID 24457600
- EEB physically associates with HNRNPA2B1 (physical association). anti bait coimmunoprecipitation, epithelial cell, prostate gland, PMID 24457600
- EEB physically associates with HNRNPA3 (physical association). anti bait coimmunoprecipitation, epithelial cell, prostate gland, PMID 24457600
- EEB physically associates with HNRNPC (physical association). anti bait coimmunoprecipitation, epithelial cell, prostate gland, PMID 24457600
- EEB physically associates with HNRNPD (physical association). anti bait coimmunoprecipitation, epithelial cell, prostate gland, PMID 24457600
- EEB physically associates with HNRNPF (physical association). anti bait coimmunoprecipitation, epithelial cell, prostate gland, PMID 24457600
- EEB physically associates with HNRNPH1 (physical association). anti bait coimmunoprecipitation, epithelial cell, prostate gland, PMID 24457600
- EEB physically associates with HNRNPH3 (physical association). anti bait coimmunoprecipitation, epithelial cell, prostate gland, PMID 24457600
- EEB physically associates with HNRNPK (physical association). anti bait coimmunoprecipitation, epithelial cell, prostate gland, PMID 24457600
- EEB physically associates with HNRNPL (physical association). anti bait coimmunoprecipitation, epithelial cell, prostate gland, PMID 24457600
- EEB physically associates with HNRNPM (physical association). anti bait coimmunoprecipitation, epithelial cell, prostate gland, PMID 24457600
- EEB physically associates with HNRNPR (physical association). anti bait coimmunoprecipitation, epithelial cell, prostate gland, PMID 24457600
- EEB physically associates with HNRNPU (physical association). anti bait coimmunoprecipitation, epithelial cell, prostate gland, PMID 24457600
- EEB physically associates with HNRNPUL2 (physical association). anti bait coimmunoprecipitation, epithelial cell, prostate gland, PMID 24457600
- EEB physically associates with HP1BP3 (physical association). anti bait coimmunoprecipitation, epithelial cell, prostate gland, PMID 24457600
- EEB physically associates with HSPA8 (physical association). anti bait coimmunoprecipitation, epithelial cell, prostate gland, PMID 24457600
- EEB physically associates with ILF2 (physical association). anti bait coimmunoprecipitation, epithelial cell, prostate gland, PMID 24457600
- EEB physically associates with ILF3 (physical association). anti bait coimmunoprecipitation, epithelial cell, prostate gland, PMID 24457600
- EEB physically associates with IMP3 (physical association). anti bait coimmunoprecipitation, epithelial cell, prostate gland, PMID 24457600
- EEB physically associates with JUP (physical association). anti bait coimmunoprecipitation, epithelial cell, prostate gland, PMID 24457600
- EEB physically associates with KDM1A (physical association). anti bait coimmunoprecipitation, epithelial cell, prostate gland, PMID 24457600
- EEB physically associates with KPNB1 (physical association). anti bait coimmunoprecipitation, epithelial cell, prostate gland, PMID 24457600
- EEB physically associates with KRT1 (physical association). anti bait coimmunoprecipitation, epithelial cell, prostate gland, PMID 24457600
- EEB physically associates with KRT18 (physical association). anti bait coimmunoprecipitation, epithelial cell, prostate gland, PMID 24457600
- EEB physically associates with KRT2 (physical association). anti bait coimmunoprecipitation, epithelial cell, prostate gland, PMID 24457600
- EEB physically associates with KRT8 (physical association). anti bait coimmunoprecipitation, epithelial cell, prostate gland, PMID 24457600
- EEB physically associates with LBR (physical association). anti bait coimmunoprecipitation, epithelial cell, prostate gland, PMID 24457600
- EEB physically associates with LIG3 (physical association). anti bait coimmunoprecipitation, epithelial cell, prostate gland, PMID 24457600
- EEB physically associates with LMNB1 (physical association). anti bait coimmunoprecipitation, epithelial cell, prostate gland, PMID 24457600
- EEB physically associates with MATR3 (physical association). anti bait coimmunoprecipitation, epithelial cell, prostate gland, PMID 24457600
- EEB physically associates with MTA1 (physical association). anti bait coimmunoprecipitation, epithelial cell, prostate gland, PMID 24457600
- EEB physically associates with NIPBL (physical association). anti bait coimmunoprecipitation, epithelial cell, prostate gland, PMID 24457600
- EEB physically associates with NONO (physical association). anti bait coimmunoprecipitation, epithelial cell, prostate gland, PMID 24457600
- EEB physically associates with NOP2 (physical association). anti bait coimmunoprecipitation, epithelial cell, prostate gland, PMID 24457600
- EEB physically associates with NOP56 (physical association). anti bait coimmunoprecipitation, epithelial cell, prostate gland, PMID 24457600
- EEB physically associates with NOP58 (physical association). anti bait coimmunoprecipitation, epithelial cell, prostate gland, PMID 24457600
- EEB physically associates with NPM3 (physical association). anti bait coimmunoprecipitation, epithelial cell, prostate gland, PMID 24457600
- EEB physically associates with NUMA1 (physical association). anti bait coimmunoprecipitation, epithelial cell, prostate gland, PMID 24457600
- EEB physically associates with NUP160 (physical association). anti bait coimmunoprecipitation, epithelial cell, prostate gland, PMID 24457600
- EEB physically associates with NUP210 (physical association). anti bait coimmunoprecipitation, epithelial cell, prostate gland, PMID 24457600
- EEB physically associates with NUP93 (physical association). anti bait coimmunoprecipitation, epithelial cell, prostate gland, PMID 24457600
- EEB physically associates with PCBP1 (physical association). anti bait coimmunoprecipitation, epithelial cell, prostate gland, PMID 24457600
- EEB physically associates with PCBP2 (physical association). anti bait coimmunoprecipitation, epithelial cell, prostate gland, PMID 24457600
- EEB physically associates with PDCD11 (physical association). anti bait coimmunoprecipitation, epithelial cell, prostate gland, PMID 24457600
- EEB physically associates with PDS5A (physical association). anti bait coimmunoprecipitation, epithelial cell, prostate gland, PMID 24457600
- EEB physically associates with PHB (physical association). anti bait coimmunoprecipitation, epithelial cell, prostate gland, PMID 24457600
- EEB physically associates with PKP3 (physical association). anti bait coimmunoprecipitation, epithelial cell, prostate gland, PMID 24457600
- EEB physically associates with PLEC (physical association). anti bait coimmunoprecipitation, epithelial cell, prostate gland, PMID 24457600
- EEB physically associates with POLR2A (physical association). anti bait coimmunoprecipitation, epithelial cell, prostate gland, PMID 24457600
- EEB physically associates with PPIB (physical association). anti bait coimmunoprecipitation, epithelial cell, prostate gland, PMID 24457600
- EEB physically associates with PPP1CB (physical association). anti bait coimmunoprecipitation, epithelial cell, prostate gland, PMID 24457600
- EEB physically associates with PRKDC (physical association). anti bait coimmunoprecipitation, epithelial cell, prostate gland, PMID 24457600
- EEB physically associates with PRPF40A (physical association). anti bait coimmunoprecipitation, epithelial cell, prostate gland, PMID 24457600
- EEB physically associates with PRPF8 (physical association). anti bait coimmunoprecipitation, epithelial cell, prostate gland, PMID 24457600
- EEB physically associates with PTBP1 (physical association). anti bait coimmunoprecipitation, epithelial cell, prostate gland, PMID 24457600
- EEB physically associates with PUF60 (physical association). anti bait coimmunoprecipitation, epithelial cell, prostate gland, PMID 24457600
- EEB physically associates with PWP2 (physical association). anti bait coimmunoprecipitation, epithelial cell, prostate gland, PMID 24457600
- EEB physically associates with RAD50 (physical association). anti bait coimmunoprecipitation, epithelial cell, prostate gland, PMID 24457600
- EEB physically associates with RALY (physical association). anti bait coimmunoprecipitation, epithelial cell, prostate gland, PMID 24457600
- EEB physically associates with RAN (physical association). anti bait coimmunoprecipitation, epithelial cell, prostate gland, PMID 24457600
- EEB physically associates with RANBP2 (physical association). anti bait coimmunoprecipitation, epithelial cell, prostate gland, PMID 24457600
- EEB physically associates with RBM14 (physical association). anti bait coimmunoprecipitation, epithelial cell, prostate gland, PMID 24457600
- EEB physically associates with RBM39 (physical association). anti bait coimmunoprecipitation, epithelial cell, prostate gland, PMID 24457600
- EEB physically associates with RBMX (physical association). anti bait coimmunoprecipitation, epithelial cell, prostate gland, PMID 24457600
- EEB physically associates with RPL11 (physical association). anti bait coimmunoprecipitation, epithelial cell, prostate gland, PMID 24457600
- EEB physically associates with RPL13A (physical association). anti bait coimmunoprecipitation, epithelial cell, prostate gland, PMID 24457600
- EEB physically associates with RPL18 (physical association). anti bait coimmunoprecipitation, epithelial cell, prostate gland, PMID 24457600
- EEB physically associates with RPL27A (physical association). anti bait coimmunoprecipitation, epithelial cell, prostate gland, PMID 24457600
- EEB physically associates with RPL7 (physical association). anti bait coimmunoprecipitation, epithelial cell, prostate gland, PMID 24457600
- EEB physically associates with RPL8 (physical association). anti bait coimmunoprecipitation, epithelial cell, prostate gland, PMID 24457600
- EEB physically associates with RPS14 (physical association). anti bait coimmunoprecipitation, epithelial cell, prostate gland, PMID 24457600
- EEB physically associates with RPS16 (physical association). anti bait coimmunoprecipitation, epithelial cell, prostate gland, PMID 24457600
- EEB physically associates with RPS23 (physical association). anti bait coimmunoprecipitation, epithelial cell, prostate gland, PMID 24457600
- EEB physically associates with SCAF4 (physical association). anti bait coimmunoprecipitation, epithelial cell, prostate gland, PMID 24457600
- EEB physically associates with SF3B1 (physical association). anti bait coimmunoprecipitation, epithelial cell, prostate gland, PMID 24457600
- EEB physically associates with SF3B3 (physical association). anti bait coimmunoprecipitation, epithelial cell, prostate gland, PMID 24457600
- EEB physically associates with SFPQ (physical association). anti bait coimmunoprecipitation, epithelial cell, prostate gland, PMID 24457600
- EEB physically associates with SMARCA4 (physical association). anti bait coimmunoprecipitation, epithelial cell, prostate gland, PMID 24457600
- EEB physically associates with SMARCA5 (physical association). anti bait coimmunoprecipitation, epithelial cell, prostate gland, PMID 24457600
- EEB physically associates with SMC1A (physical association). anti bait coimmunoprecipitation, epithelial cell, prostate gland, PMID 24457600
- EEB physically associates with SMC3 (physical association). anti bait coimmunoprecipitation, epithelial cell, prostate gland, PMID 24457600
- EEB physically associates with SNRNP200 (physical association). anti bait coimmunoprecipitation, epithelial cell, prostate gland, PMID 24457600
- EEB physically associates with SNRPF (physical association). anti bait coimmunoprecipitation, epithelial cell, prostate gland, PMID 24457600
- EEB physically associates with SON (physical association). anti bait coimmunoprecipitation, epithelial cell, prostate gland, PMID 24457600
- EEB physically associates with SRSF1 (physical association). anti bait coimmunoprecipitation, epithelial cell, prostate gland, PMID 24457600
- EEB physically associates with SRSF10 (physical association). anti bait coimmunoprecipitation, epithelial cell, prostate gland, PMID 24457600
- EEB physically associates with SRSF3 (physical association). anti bait coimmunoprecipitation, epithelial cell, prostate gland, PMID 24457600
- EEB physically associates with SRSF6 (physical association). anti bait coimmunoprecipitation, epithelial cell, prostate gland, PMID 24457600
- EEB physically associates with SRSF7 (physical association). anti bait coimmunoprecipitation, epithelial cell, prostate gland, PMID 24457600
- EEB physically associates with SRSF9 (physical association). anti bait coimmunoprecipitation, epithelial cell, prostate gland, PMID 24457600
- EEB physically associates with SSRP1 (physical association). anti bait coimmunoprecipitation, epithelial cell, prostate gland, PMID 24457600
- EEB physically associates with SUPT16H (physical association). anti bait coimmunoprecipitation, epithelial cell, prostate gland, PMID 24457600
- EEB physically associates with SYNCRIP (physical association). anti bait coimmunoprecipitation, epithelial cell, prostate gland, PMID 24457600
- EEB physically associates with TARDBP (physical association). anti bait coimmunoprecipitation, epithelial cell, prostate gland, PMID 24457600
- EEB physically associates with TBL3 (physical association). anti bait coimmunoprecipitation, epithelial cell, prostate gland, PMID 24457600
- EEB physically associates with THOC2 (physical association). anti bait coimmunoprecipitation, epithelial cell, prostate gland, PMID 24457600
- EEB physically associates with TOP1 (physical association). anti bait coimmunoprecipitation, epithelial cell, prostate gland, PMID 24457600
- EEB physically associates with TRA2A (physical association). anti bait coimmunoprecipitation, epithelial cell, prostate gland, PMID 24457600
- EEB physically associates with TRIM28 (physical association). anti bait coimmunoprecipitation, epithelial cell, prostate gland, PMID 24457600
- EEB physically associates with TUBA1B (physical association). anti bait coimmunoprecipitation, epithelial cell, prostate gland, PMID 24457600
- EEB physically associates with VARS (physical association). anti bait coimmunoprecipitation, epithelial cell, prostate gland, PMID 24457600
- EEB physically associates with XRCC6 (physical association). anti bait coimmunoprecipitation, epithelial cell, prostate gland, PMID 24457600
- EEB physically associates with ZNF326 (physical association). anti bait coimmunoprecipitation, epithelial cell, prostate gland, PMID 24457600
- EEB physically associates with ZNF687 (physical association). anti bait coimmunoprecipitation, epithelial cell, prostate gland, PMID 24457600
- EED physically associates with ABCF1 (physical association). anti bait coimmunoprecipitation, epithelial cell, prostate gland, PMID 24457600
- EED physically associates with AHCTF1 (physical association). anti bait coimmunoprecipitation, epithelial cell, prostate gland, PMID 24457600
- EED physically associates with AR (physical association; AR DNA). anti bait coimmunoprecipitation, epithelial cell, prostate gland, PMID 24457600
- EED physically associates with BMI1 (physical association). anti bait coimmunoprecipitation, epithelial cell, prostate gland, PMID 24457600
- EED physically associates with CBX3 (physical association). anti bait coimmunoprecipitation, epithelial cell, prostate gland, PMID 24457600
- EED physically associates with CBX4 (physical association). anti bait coimmunoprecipitation, epithelial cell, prostate gland, PMID 24457600
- EED physically associates with CBX8 (physical association). anti bait coimmunoprecipitation, epithelial cell, prostate gland, PMID 24457600
- EED physically associates with CEBPZ (physical association). anti bait coimmunoprecipitation, epithelial cell, prostate gland, PMID 24457600
- EED physically associates with CPSF7 (physical association). anti bait coimmunoprecipitation, epithelial cell, prostate gland, PMID 24457600
- EED physically associates with DCAF13 (physical association). anti bait coimmunoprecipitation, epithelial cell, prostate gland, PMID 24457600
- EED physically associates with DDX27 (physical association). anti bait coimmunoprecipitation, epithelial cell, prostate gland, PMID 24457600
- EED physically associates with DDX50 (physical association). anti bait coimmunoprecipitation, epithelial cell, prostate gland, PMID 24457600
- EED physically associates with ENO1 (physical association). anti bait coimmunoprecipitation, epithelial cell, prostate gland, PMID 24457600
- EED physically associates with GTF3C1 (physical association). anti bait coimmunoprecipitation, epithelial cell, prostate gland, PMID 24457600
- EED physically associates with GTF3C3 (physical association). anti bait coimmunoprecipitation, epithelial cell, prostate gland, PMID 24457600
- EED physically associates with GTF3C4 (physical association). anti bait coimmunoprecipitation, epithelial cell, prostate gland, PMID 24457600
- EED physically associates with H1F0 (physical association). anti bait coimmunoprecipitation, epithelial cell, prostate gland, PMID 24457600
- EED physically associates with HDAC2 (physical association). anti bait coimmunoprecipitation, epithelial cell, prostate gland, PMID 24457600
- EED physically associates with HNRNPH2 (physical association). anti bait coimmunoprecipitation, epithelial cell, prostate gland, PMID 24457600
- EED physically associates with INTS3 (physical association). anti bait coimmunoprecipitation, epithelial cell, prostate gland, PMID 24457600
- EED physically associates with KDM2A (physical association). anti bait coimmunoprecipitation, epithelial cell, prostate gland, PMID 24457600
- EED physically associates with KRT19 (physical association). anti bait coimmunoprecipitation, epithelial cell, prostate gland, PMID 24457600
- EED physically associates with MAGT1 (physical association). anti bait coimmunoprecipitation, epithelial cell, prostate gland, PMID 24457600
- EED physically associates with MEN1 (physical association). anti bait coimmunoprecipitation, epithelial cell, prostate gland, PMID 24457600
- EED physically associates with MYBBP1A (physical association). anti bait coimmunoprecipitation, epithelial cell, prostate gland, PMID 24457600
- EED physically associates with MYH10 (physical association). anti bait coimmunoprecipitation, epithelial cell, prostate gland, PMID 24457600
- EED physically associates with NAT10 (physical association). anti bait coimmunoprecipitation, epithelial cell, prostate gland, PMID 24457600
- EED physically associates with NOC2L (physical association). anti bait coimmunoprecipitation, epithelial cell, prostate gland, PMID 24457600
- EED physically associates with NUP107 (physical association). anti bait coimmunoprecipitation, epithelial cell, prostate gland, PMID 24457600
- EED physically associates with NUP133 (physical association). anti bait coimmunoprecipitation, epithelial cell, prostate gland, PMID 24457600
- EED physically associates with NUP205 (physical association). anti bait coimmunoprecipitation, epithelial cell, prostate gland, PMID 24457600
- EED physically associates with NXF1 (physical association). anti bait coimmunoprecipitation, epithelial cell, prostate gland, PMID 24457600
- EED physically associates with OSTC (physical association). anti bait coimmunoprecipitation, epithelial cell, prostate gland, PMID 24457600
- EED physically associates with PBRM1 (physical association). anti bait coimmunoprecipitation, epithelial cell, prostate gland, PMID 24457600
- EED physically associates with PDS5B (physical association). anti bait coimmunoprecipitation, epithelial cell, prostate gland, PMID 24457600
- EED physically associates with PHC1 (physical association). anti bait coimmunoprecipitation, epithelial cell, prostate gland, PMID 24457600
- EED physically associates with PHC2 (physical association). anti bait coimmunoprecipitation, epithelial cell, prostate gland, PMID 24457600
- EED physically associates with PHC3 (physical association). anti bait coimmunoprecipitation, epithelial cell, prostate gland, PMID 24457600
- EED physically associates with PNO1 (physical association). anti bait coimmunoprecipitation, epithelial cell, prostate gland, PMID 24457600
- EED physically associates with PRPF19 (physical association). anti bait coimmunoprecipitation, epithelial cell, prostate gland, PMID 24457600
- EED physically associates with RAB7A (physical association). anti bait coimmunoprecipitation, epithelial cell, prostate gland, PMID 24457600
- EED physically associates with RAC1 (physical association). anti bait coimmunoprecipitation, epithelial cell, prostate gland, PMID 24457600
- EED physically associates with RFC5 (physical association). anti bait coimmunoprecipitation, epithelial cell, prostate gland, PMID 24457600
- EED physically associates with RNF2 (physical association). anti bait coimmunoprecipitation, epithelial cell, prostate gland, PMID 24457600
- EED physically associates with RPL14 (physical association). anti bait coimmunoprecipitation, epithelial cell, prostate gland, PMID 24457600
- EED physically associates with RPL22 (physical association). anti bait coimmunoprecipitation, epithelial cell, prostate gland, PMID 24457600
- EED physically associates with RPL23 (physical association). anti bait coimmunoprecipitation, epithelial cell, prostate gland, PMID 24457600
- EED physically associates with RPL24 (physical association). anti bait coimmunoprecipitation, epithelial cell, prostate gland, PMID 24457600
- EED physically associates with RPL30 (physical association). anti bait coimmunoprecipitation, epithelial cell, prostate gland, PMID 24457600
- EED physically associates with RPL31 (physical association). anti bait coimmunoprecipitation, epithelial cell, prostate gland, PMID 24457600
- EED physically associates with RPL7A (physical association). anti bait coimmunoprecipitation, epithelial cell, prostate gland, PMID 24457600
- EED physically associates with RPS3 (physical association; RPS3 DNA). anti bait coimmunoprecipitation, epithelial cell, prostate gland, PMID 24457600
- EED physically associates with RPS4X (physical association). anti bait coimmunoprecipitation, epithelial cell, prostate gland, PMID 24457600
- EED physically associates with RPS8 (physical association). anti bait coimmunoprecipitation, epithelial cell, prostate gland, PMID 24457600
- EED physically associates with RSL1D1 (physical association). anti bait coimmunoprecipitation, epithelial cell, prostate gland, PMID 24457600
- EED physically associates with RYBP (physical association). anti bait coimmunoprecipitation, epithelial cell, prostate gland, PMID 24457600
- EED physically associates with SAFB (physical association). anti bait coimmunoprecipitation, epithelial cell, prostate gland, PMID 24457600
- EED physically associates with SMARCA1 (physical association). anti bait coimmunoprecipitation, epithelial cell, prostate gland, PMID 24457600
- EED physically associates with SMCHD1 (physical association). anti bait coimmunoprecipitation, epithelial cell, prostate gland, PMID 24457600
- EED physically associates with SNRPA (physical association). anti bait coimmunoprecipitation, epithelial cell, prostate gland, PMID 24457600
- EED physically associates with SNRPD1 (physical association). anti bait coimmunoprecipitation, epithelial cell, prostate gland, PMID 24457600
- EED physically associates with SNRPD2 (physical association). anti bait coimmunoprecipitation, epithelial cell, prostate gland, PMID 24457600
- EED physically associates with SNRPD3 (physical association). anti bait coimmunoprecipitation, epithelial cell, prostate gland, PMID 24457600
- EED physically associates with TAF15 (physical association). anti bait coimmunoprecipitation, epithelial cell, prostate gland, PMID 24457600
- EED physically associates with TM7SF2 (physical association). anti bait coimmunoprecipitation, epithelial cell, prostate gland, PMID 24457600
- EED physically associates with TRA2B (physical association). anti bait coimmunoprecipitation, epithelial cell, prostate gland, PMID 24457600
- EED physically associates with TRIP12 (physical association). anti bait coimmunoprecipitation, epithelial cell, prostate gland, PMID 24457600
- EED physically associates with TRRAP (physical association). anti bait coimmunoprecipitation, epithelial cell, prostate gland, PMID 24457600
- EED physically associates with UTP20 (physical association). anti bait coimmunoprecipitation, epithelial cell, prostate gland, PMID 24457600
- EED physically associates with WDR3 (physical association). anti bait coimmunoprecipitation, epithelial cell, prostate gland, PMID 24457600
- EED physically associates with ZMYM2 (physical association). anti bait coimmunoprecipitation, epithelial cell, prostate gland, PMID 24457600
- EED physically associates with ZNF638 (physical association). anti bait coimmunoprecipitation, epithelial cell, prostate gland, PMID 24457600